A biosynthetic gene cluster
Organism: Streptococcus salivarius (NCBI taxon 1304)
Biosynthetic class: ribosomal, RiPP (RiPP type Lanthipeptide)
Locus: AY005472.1
Annotation: completeness unknown, quality questionable.

Genes, in cluster order
- salA (AAA02867.2; 48 aa, + strand): SalA. predicted role: biosynthetic, additional; domains L_biotic_A, leader_d, lacticin_mat
- salB (AAG32536.1; 548 aa, + strand): SalB. predicted role: biosynthetic, additional; domains DUF4135
- salC (AAG32537.1; 311 aa, + strand): SalC. predicted role: biosynthetic, additional; domains LANC_like
- salT (AAG32538.1; 722 aa, + strand): SalT. predicted role: transport; domains Peptidase_C39
- salX (AAG32539.1; 245 aa, + strand): SalX. predicted role: transport
- salY (AAG32540.1; 635 aa, + strand): SalY. predicted role: transport
- salK (AAG32541.1; 520 aa, + strand): SalK
- salR (AAG32542.1; 201 aa, + strand): SalR. predicted role: regulatory

References: PMID 8357242, PMID 114

This cluster makes salivaricin A (MIBiG BGC0000548).

Compounds
- salivaricin A